# tabersonine 3-oxygenase
EC 1.14.14.50
Class: Oxidoreductases > Acting on paired donors, with incorporation or reduction of molecular oxygen > With reduced flavin or flavoprotein as one donor, and incorporation of one atom of oxygen into the other donor
Systematic name: 16-methoxytabersonine,[reduced NADPH---hemoprotein reductase]:oxygen oxidoreductase (3-hydroxylating)
Also called: T3O; CYP71D1V2

Reaction:
* (1) 16-methoxytabersonine + [reduced NADPH---hemoprotein reductase] + O2 = (3R)-3-hydroxy-16-methoxy-1,2-didehydro-2,3-dihydrotabersonine + [oxidized NADPH---hemoprotein reductase] + H2O
* (2) tabersonine + [reduced NADPH---hemoprotein reductase] + O2 = (3R)-3-hydroxy-1,2-didehydro-2,3-dihydrotabersonine + [oxidized NADPH---hemoprotein reductase] + H2O

Reactions in KEGG:
* 16-Methoxytabersonine + [Reduced NADPH---hemoprotein reductase] + Oxygen <=> (3R)-3-Hydroxy-16-methoxy-1,2-didehydro-2,3-dihydrotabersonine + [Oxidized NADPH---hemoprotein reductase] + H2O (R11810)
* Tabersonine + [Reduced NADPH---hemoprotein reductase] + Oxygen <=> (3R)-3-Hydroxy-1,2-didehydro-2,3-dihydrotabersonine + [Oxidized NADPH---hemoprotein reductase] + H2O (R11811)

Substrates:
* 16-methoxytabersonine; [reduced NADPH---hemoprotein reductase]; O2; tabersonine

Products:
* (3R)-3-hydroxy-16-methoxy-1,2-didehydro-2,3-dihydrotabersonine; [oxidized NADPH---hemoprotein reductase]; H2O; (3R)-3-hydroxy-1,2-didehydro-2,3-dihydrotabersonine

Pathways:
* Indole alkaloid biosynthesis (map00901)
* Metabolic pathways (map01100)
* Biosynthesis of secondary metabolites (map01110)

Comment:
* This cytochrome P-450 (heme thiolate) enzyme acts on 16-methoxytabersonine, leading to biosynthesis of vindoline in the plant Catharanthus roseus (Madagascar periwinkle). It can also act on tabersonine, resulting in the production of small amounts of vindorosine. The products are unstable and, in the absence of EC 1.1.99.41, 3-hydroxy-1,2-didehydro-2,3-dihydrotabersonine reductase, will convert into 3-epoxylated compounds.

Orthologs:
* tabersonine 3-oxygenase (CYP71D1, K22365)

History:
* EC 1.14.14.50 created 2017

References:
* Qu Y et al. Completion of the seven-step pathway from tabersonine to the anticancer drug precursor vindoline and its assembly in yeast. Proc Natl Acad Sci U S A 112:6224-9 (2015) PMID:25918424
